# EPHA2
Organism: Homo sapiens
Protein name: Ephrin type-A receptor 2

Ligands in cell-cell communication lists:
EFNA1 (Ephrin-A1): listed by Baccin 2019 (via LIANA), CellCall (via LIANA), CellChatDB (via LIANA), CellChatDB v2, CellPhoneDB (via LIANA), CellPhoneDB v5, CellTalkDB, Cellinker (via LIANA), ConnectomeDB2025, EMBRACE (via LIANA), HPMR (via LIANA), ICELLNET v2, LIANA consensus, LRdb, NicheNet v1, NicheNet v2, OmniPath ligrecextra, Pavlicev 2017, Ramilowski 2015, Raredon 2019, connectomeDB2020, iTALK; EPHA signalling; cell-cell contact; Signaling by Ephrin; ligand-receptor; Growth factor: Ephrins; plasma membrane ligand; literature supported; stimulation; Ephrins; PMID 15114347, 24003208, 11114742, 11248553, 14692877, 8755474, 7973638, 11146556, 15777695, 22568954, 32170114, 19525919, 9576626, 20505120, 19573808, 9330863, 8139691, 35124461, 22244754, 18988627, 23331499
EFNA5 (Ephrin-A5): listed by Baccin 2019 (via LIANA), CellCall (via LIANA), CellChatDB (via LIANA), CellChatDB v2, CellPhoneDB (via LIANA), CellPhoneDB v5, CellTalkDB, Cellinker (via LIANA), ConnectomeDB2025, EMBRACE (via LIANA), ICELLNET (via LIANA), ICELLNET v2, LIANA consensus, LRdb, NicheNet v1, NicheNet v2, OmniPath ligrecextra, Pavlicev 2017, Ramilowski 2015, Raredon 2019, connectomeDB2020, iTALK; EPHA signalling; cell-cell contact; Signaling by Ephrin; ligand-receptor; Growth factor: Ephrins; plasma membrane ligand; literature supported; stimulation; Ephrins; PMID 15114347, 24003208, 11114742, 9330863, 9245480, 15777695, 22568954, 20505120, 22570727, 20228801, 33961781
EFNA4 (Ephrin-A4): listed by Baccin 2019 (via LIANA), CellCall (via LIANA), CellChatDB (via LIANA), CellChatDB v2, CellPhoneDB (via LIANA), CellPhoneDB v5, CellTalkDB, Cellinker (via LIANA), ConnectomeDB2025, EMBRACE (via LIANA), ICELLNET (via LIANA), ICELLNET v2, LIANA consensus, LRdb, NicheNet v1, NicheNet v2, OmniPath ligrecextra, Pavlicev 2017, Ramilowski 2015, connectomeDB2020, iTALK; EPHA signalling; cell-cell contact; Signaling by Ephrin; ligand-receptor; Growth factor: Ephrins; plasma membrane ligand; literature supported; stimulation; PMID 15114347, 24003208, 11114742, 9330863, 10607706, 8755474, 15777695, 22568954, 34484860, 9576626, 23331499
EFNA2 (Ephrin-A2): listed by Baccin 2019 (via LIANA), CellCall (via LIANA), CellChatDB (via LIANA), CellChatDB v2, CellPhoneDB (via LIANA), CellPhoneDB v5, CellTalkDB, Cellinker (via LIANA), ConnectomeDB2025, EMBRACE (via LIANA), ICELLNET v2, LIANA consensus, LRdb, NicheNet v1, NicheNet v2, OmniPath ligrecextra, Pavlicev 2017, Ramilowski 2015, connectomeDB2020, iTALK; EPHA signalling; cell-cell contact; Signaling by Ephrin; ligand-receptor; Growth factor: Ephrins; plasma membrane ligand; literature supported; stimulation; PMID 15114347, 24003208, 11114742, 8755474, 15777695, 22568954, 9267020, 23331499, 18988627, 10072375
EFNA3 (Ephrin-A3): listed by Baccin 2019 (via LIANA), CellCall (via LIANA), CellChatDB (via LIANA), CellChatDB v2, CellPhoneDB (via LIANA), CellPhoneDB v5, CellTalkDB, Cellinker (via LIANA), ConnectomeDB2025, EMBRACE (via LIANA), ICELLNET v2, LIANA consensus, LRdb, NicheNet v1, NicheNet v2, OmniPath ligrecextra, Pavlicev 2017, Ramilowski 2015, connectomeDB2020, iTALK; EPHA signalling; cell-cell contact; Signaling by Ephrin; ligand-receptor; Growth factor: Ephrins; plasma membrane ligand; literature supported; stimulation; PMID 15114347, 24003208, 11114742, 9330863, 12907451, 15777695, 22568954
EFNB1 (Ephrin-B1): listed by CellPhoneDB v5, ICELLNET v2, NicheNet v1, OmniPath ligrecextra; Signaling by Ephrin; ligand-receptor; Growth factor: Ephrins; predicted; PMID 35922511
24-Epibrassinolide: listed by MetaLinksDB; metabolite binding; score 339
ADP: listed by MetaLinksDB; metabolite binding; score 954
APP (Amyloid-beta precursor protein): listed by NicheNet v1; predicted
B4DXG7: listed by OmniPath ligrecextra
CAV1 (Caveolin-1): listed by Cellinker (via LIANA)
CD99 (CD99 antigen): listed by NicheNet v1; predicted
CDH5 (Cadherin-5): listed by NicheNet v1; predicted
Chloride ion: listed by MetaLinksDB; metabolite binding; score 800
D-Mannose: listed by MetaLinksDB; metabolite binding; score 828
DSC2 (Desmocollin-2): listed by NicheNet v1; predicted
DSG2 (Desmoglein-2): listed by NicheNet v1; predicted
EFNB2 (Ephrin-B2): listed by NicheNet v1; predicted
EFNB3 (Ephrin-B3): listed by NicheNet v1; predicted
EPHB6 (Ephrin type-B receptor 6): listed by ConnectomeDB2025; PMID 21737611
Fumaric acid: listed by MetaLinksDB; metabolite binding; score 428
HGF (Hepatocyte growth factor): listed by CellCall (via LIANA)
ITGB1 (Integrin beta-1): listed by NicheNet v1; predicted
JAG2 (Protein jagged-2): listed by NicheNet v1; predicted
L-2,4-diaminobutyric acid: listed by MetaLinksDB; metabolite binding; score 428
PCDH7 (Protocadherin-7): listed by NicheNet v1; predicted
PTK2 (Focal adhesion kinase 1): listed by Cellinker (via LIANA)
RET (Proto-oncogene tyrosine-protein kinase receptor Ret): listed by NicheNet v1; predicted
RTN4 (Reticulon-4): listed by NicheNet v1; predicted
Sodium: listed by MetaLinksDB; metabolite binding; score 800
beta-Sitostenone: listed by MetaLinksDB; metabolite binding; score 428